Complex: Polycomb repressive complex 1, RING2-PCGF2-CBX2-PHC3 variant
Organism: Homo sapiens
Complex Portal accession: CPX-7523
Also called: Canonical PRC1 complex; cPRC1.2 complex; RING1A-PCGF2-CBX2-PHC3 complex

E3 ubiquitin-protein ligase that acts as a transcriptional repressor by mediating the monoubiquitination of Lys-119 of histone H2A, compacting chromatin, stalling RNA polymerase II and transcriptionally silencing genes critical for development. CBX2 stably binds to mitotic chromosomes, recruiting the canonical PRC1 components and this may be involved in chromosomal segregation and instability. CBX2 may recognize H3K27me3 in the chromatin but this may not be the main driver of its interaction with chromatin.

Properties: The RING2 and PCGF component associate through extensive contacts between partially hydrophilic surfaces of their RING fingers, forming a heterodimeric RING ubiquitin ligase. The Ub-like motif in RING2 binds the CBX protein. Ub-like motifs of PCGF2/4 proteins bind PHC family members. PRC1 aggregates may form in a cooperativity-driven, hierarchical manner, for example through heterodimerization of RING1-RING2. MBT domain (IPR004092) proteins are often found associated with these complexes.

Gene Ontology: heterochromatin formation (GO:0031507); chromatin (GO:0000785); PRC1 complex (GO:0035102); negative regulation of DNA-templated transcription (GO:0045892); histone ubiquitin ligase activity (H2A-K119 specific) (GO:0140862)

Components:
1. PCGF2 (Polycomb group RING finger protein 2, UniProt P35227)
2. CBX2 (Chromobox protein homolog 2, UniProt Q14781)
3. PHC3 (Polyhomeotic-like protein 3, UniProt Q8NDX5)
4. RNF2 (E3 ubiquitin-protein ligase RING2, UniProt Q99496)

EC: 2.3.2.27
Evidence: biological system reconstruction evidence based on inference from background scientific knowledge used in manual assertion (ECO:0005547)
References: PMID 28087428, PMID 34680880, PMID 34009336, PMID 22325352